Organism: Pseudoalteromonas tunicata D2
Source: RegPrecise 3
Regulator type: Transcription factor
Regulation mode: repressor
Size: 6 genes in 4 operons
Method: comparative genomics reconstruction; positions are relative to the first gene's start codon

Regulated operons:
Operon PF08856
  Site: CTTTTGATATATTATCACATAAC at -39 (score 5.8)
  PF08856 (PTD2_00701): hypothetical protein
Operon rpmE2-rpmJ
  Site: GTTATGATATACTATCACATAAT at -34 (score 5.7)
  rpmE2 (PTD2_02796): LSU ribosomal protein L31p
  rpmJ (PTD2_02801): LSU ribosomal protein L36p
Operon omr
  Sites: CAAATGTTATAGCATCACAGTTG at -83 (score 5.6); GTAATGTTACACTATCTCAATTG at -43 (score 5)
  omr (PTD2_19912): Zinc-regulated outer membrane receptor
Operon ribA-ribA
  Site: CTTTTGTTATATTATCACAATAT at -47 (score 6)
  ribA (PTD2_14447): GTP cyclohydrolase II (EC 3.5.4.25)
  ribA (PTD2_14452): GTP cyclohydrolase II (EC 3.5.4.25)

Regulon: Zur regulon
Biological process: Zinc homeostasis
Effector: Zinc ion, (Zn2+)
Regulator family: FUR
Regulator locus tag: PTD2_07999
Regulog: Zur - Alteromonadales
